Pathway figure: Epithelial cell alarmin cytokines: Frontline mediators of the asthma inflammatory response
Paper: Epithelial cell alarmin cytokines: Frontline mediators of the asthma inflammatory response. Marc Duchesne, et al. Front Immunol. 2022;13:975914. PMC9616080, F6

Caption: Membrane-anchored ST2/soluble ST2 isoforms functional differences in role and expression. Membrane-anchored ST2 (ST2) expression is controlled by the distal promoter region through the promoters GATA1, GATA2 and PU.1. ST2 comprises the functional receptor in the IL-33/ST2 signaling pathway. Soluble ST2 (sST2) expression is controlled by the proximal promoter region. Its promoters remain to be elucidated and the isoform share the same extracellular domain which makes sST2 a competitive inhibitor of ST2 in the IL-33/ST2 signaling pathway.
